Pathway figure: RAS/ERK, PI3K/AKT, WNT and Beta-catenin signaling pathways are involved in different stages of brain development and are commonly disrupted in ASD
Paper: The ASD Living Biology: from cell proliferation to clinical phenotype. Eric Courchesne, et al. Mol Psychiatry. 2019;24(1):88-107. PMC6309606, Fig. 6
Automatic matches of the figure's words to Homo sapiens gene names (unchecked): CTNNB1, PTEN, TSC1, GSK3B

Caption: The RAS/ERK, PI3K/AKT, WNT and β-catenin signaling pathways are involved in different stages of brain development and are commonly disrupted in ASD. The schematic on the left indicates that these signaling pathways are highly interconnected and modulate different aspects of brain development. For this illustration, the pathways are simplified and some intermediate genes are not shown. In the table on the right, a plus sign (+) for each pathway indicates that its dysregulation has been reported in the corresponding fetal developmental stages based on studies on either hcASD genes, ASD-derived neurons, or both (double plus signs).
